Text mining of the figure suggests these Homo sapiens genes: TGFA, EGFR, LRP6, LRP5, NKD2, CTNNB1

Caption: Convergence between Wnt and EGFR pathways. Wnt binds to Frizzled. Frizzled transactivates EGFR signaling by matrix metalloproteinase-mediated release of soluble EGFR ligands. Upon activation, EGFR could transactivate β-catenin, possibly through receptor tyrosine kinase-PI3K/Akt pathway, and β-catenin might also form heterodimer with EGFR and activate EGFR pathway. NKD2 binds to TGFα and escorts it to the plasma membrane, where TGFα gets released, and then NKD2 binds to Dvl-1 and targets it for mutual degradation, thus maintains the epithelial cell homeostasis.
Paper: Convergence between Wnt-β-catenin and EGFR signaling in cancer. Tianhui Hu, et al. Mol Cancer. 2010;9:236-236. PMC2944186, Figure 1
Pathway figure: Convergence between Wnt and EGFR pathways
